ACTH-induced hypertension by means of the cardiac glycoside binding site of the Na,K-ATPase
The sodium pump and hypertension: A physiological role for the cardiac glycoside binding site of the Na,K-ATPase. Jack H. Kaplan. Proc Natl Acad Sci U S A. 2005 Nov 1;102(44):15723-15724. PMC1276099, Fig. 1

Model for ACTH-induced hypertension by means of the cardiac glycoside binding site of the Na,K-ATPase. Chronic and excessive circulation of ACTH cased by adenoma or an overproductive adrenal gland results in the continuous elevation of a natural ligand for the Na,K-ATPase. Interaction of this ligand with the high-affinity cardiac glycoside binding site of the Na,K-ATPase, specifically an ouabain-sensitive α1 or an ouabain-sensitive α2 isoform, results in hypertension. The mechanism of how this interaction increases blood pressure is still unknown and could involve alteration of intracellular ion concentrations and/or induction of signaling pathway, such as Src/PKC/MAPKK.

Automatic matches of the figure's words to Homo sapiens gene names (unchecked): MAP2K5, MAP2K7, PRKD3, MAP2K3, POMC, MAP2K6, PRKCI, PRKCG, PRKCZ, MAP2K4, PRKCH, PRKCA, PRKCB, PRKCQ, PRKCE, PRKCD
